Curated chemical-gene interactions, Comparative Toxicogenomics Database
Organism: Rattus norvegicus

The compound results in decreased activity of protein:
- Mmp9 (PMID 20195827)

Interactions in context:
- [Aspirin results in increased expression of ABCB1 protein] which results in decreased uptake of the compound (PMID 21900887)

Compound: Clopidogrel (MeSH D000077144)
